S-adenosyl-L-homocysteine zwitterion (Homo sapiens): relations recorded in HumanCyc
These relations were computed from reaction records, so a cited paper may support only one of the underlying steps.

S-adenosyl-L-homocysteine zwitterion is produced from (R)-nicotinium(1+) [PMID 2897456]; 3-(all-trans-decaprenyl)benzene-1,2-diol; 3-(all-trans-heptaprenyl)benzene-1,2-diol; 3-(all-trans-nonaprenyl)benzene-1,2-diol; 3-(all-trans-octaprenyl)benzene-1,2-diol; a catechol; amine; glycine zwitterion [PMID 15340920]; nicotinamide [PMID 8182091, 8575745, 17641676, 24717514]; orcinol; phenylethanolaminium; phosphatidylethanolamine; purine-6-thiol [PMID 10331075, 13981612, 15788214, 16267626, 24734162].